Phospholipase A2
Organism: Homo sapiens
Source: scConnect, family

Members (18):
PAFAH2, PLA2G10, PLA2G12A, PLA2G1B, PLA2G2A, PLA2G2D, PLA2G2E, PLA2G2F, PLA2G3, PLA2G4A, PLA2G4B, PLA2G4C, PLA2G4D, PLA2G4E, PLA2G4F, PLA2G5, PLA2G6, PLA2G7